Citronellyl-CoA
KEGG compound C16464

Properties:
* Formula: C31H52N7O17P3S
* Exact mass: 919.2353
* Mol weight: 919.77

Reactions:
* Citronellate + CoA + ATP <=> Citronellyl-CoA + AMP + Diphosphate (R08088, EC 6.2.1.-)
* Citronellyl-CoA + Acceptor <=> Geranoyl-CoA + Reduced acceptor (R08089, EC 1.3.99.-)

Pathways:
* Pinene, camphor and geraniol degradation (map00907)
* Microbial metabolism in diverse environments (map01120)

Cross-references:
* PubChem: 47205760
* ChEBI: 80508
* J-GLOBAL: J2.802.630G
